Organisms with evidence: Escherichia coli K-12, Escherichia coli str. K-12 substr. MG1655
Source: MetaCyc

Steps:
1. a menaquinone + 2 H+ + formate [out] => a menaquinol + CO2 [out] + H+ [out] (EC 1.17.5.3)
   enzyme: formate dehydrogenase N [Escherichia coli], encoded by fdnG (b1474) + fdnH (b1475) + fdnI (b1476); cofactors: a [4Fe-4S] iron-sulfur cluster, protoheme, bis(guanylyl molybdopterin) cofactor; inhibited by iodoacetamide, azide, p-hydroxymercuribenzoate, hydrogen cyanide, oxygen
   enzyme: formate dehydrogenase [Escherichia coli], encoded by fdoG (b3894) + fdoH (b3893) + fdoI (b3892); cofactors: bis(guanylyl molybdopterin) cofactor
2. a menaquinol + 2 oxidized [NrfB protein] [out] => a menaquinone + 2 reduced [NrfB protein] [out] + 2 H+ [out] (EC 7.1.1.8)
   no enzyme is linked to this step in the database
3. nitrite + 6 reduced [NrfB protein] + 8 H+ => 2 H2O + 6 oxidized [NrfB protein] + ammonium (EC 1.7.2.2)
   enzyme: periplasmic nitrite reductase [Escherichia coli], encoded by nrfA (b4070); located in periplasm (sensu Gram-negative Bacteria)

Genes (7): fdnG, fdnH, fdnI, fdoG, fdoH, fdoI, nrfA

Pathway name: formate to nitrite electron transfer

Identifier: PWY0-1585
Pathway class: Anaerobic Respiration; Electron Transfer Chains
Expected taxonomic range: Bacteria
